Pathway figure: Regulation of the human TRAIL gene
Paper: Regulation of the human TRAIL gene. Joshua E. Allen, et al. Cancer Biol Ther. 2012 Oct 1;13(12):1143-1151. PMC3469471, F2
Possible Homo sapiens genes, matched automatically to the figure's text: FADD, BAX, BID

Caption: Figure 2. Apoptotic signaling induced by TRAIL. TRAIL initiates cell death by binding to the proapoptotic death receptors DR4 or DR5 that colocalizes their intracellular death domains. This clustering recruits the Fas-associated death domain (FADD) and pro-caspase-8 that results in its activation through autocatalytic cleavage. In type I cells, activate caspase-8 directly activates caspases-3, -6 and -7 to trigger the extrinsic cell death pathway. In type II cells, active caspase-8 cleaves Bid to a truncated form, tBid, which subsequently interacts with proapoptotic Bcl-2 family members Bax and Bak. This interaction leads to permeabilization of the mitochondrial membrane and release of cytochrome c. Cytosolic cytochrome c then combines with Apaf-1 and ATP to form the apoptosome that activates caspase-9 to trigger apoptosis through the caspase cascade.
